Organism: Homo sapiens
Source: DisGeNet, disease

Members (29):
ACE, AOPEP, CAV1, CAV2, CYP2C19, DES, EDN1, HAND2, HCN4, HTR4, KCNA5, KCND3, KCNE2, KCNN3, NEBL, NKX2-5, NOS3, NPPB, PPFIA4, PRRX1, SCN10A, SCN5A, SELE, SH3PXD2A, SOX5, SYNE2, VWF, WNT8A, ZFHX3

Category: familial atrial fibrillation